Relations of Homo sapiens SLC6A14 in Recon X, through Pathway Commons
Pathway Commons derived these pairs by rule from the database's reactions. Any PMIDs belong to those reactions, and may not test the pair.

SLC6A14 catalyses a step that follows the step catalysed by ABCA1 [PMID 200, 1348489, 1376926, 7534987, 8954799, 10391915 and 15 more]; ACE2 [PMID 1348489, 7534987, 8954799, 10747860, 10891391, 10930503 and 13 more]; ANPEP [PMID 6126478, 10747860, 10891391, 10930503, 11133652, 11325958 and 4 more]; ATP1A1 [PMID 1348489, 1376926, 2430951, 2477373, 2559024, 2838329 and 32 more]; ATP1A2 [PMID 1348489, 1376926, 2430951, 2477373, 2559024, 2838329 and 32 more]; ATP1A3 [PMID 1348489, 1376926, 2430951, 2477373, 2559024, 2838329 and 32 more]; ATP1A4 [PMID 1348489, 1376926, 2430951, 2477373, 2559024, 2838329 and 32 more]; ATP1B1 [PMID 1348489, 1376926, 2430951, 2477373, 2559024, 2838329 and 32 more]; ATP1B2 [PMID 1348489, 1376926, 2430951, 2477373, 2559024, 2838329 and 32 more]; ATP1B3 [PMID 1348489, 1376926, 2430951, 2477373, 2559024, 2838329 and 32 more]; ATP1B4 [PMID 1348489, 1376926, 7534987, 8833915, 8954799, 9159180 and 15 more]; BTD [PMID 7509806, 8001986, 11133652, 12459313, 12719981, 18195088]; CPA1 [PMID 1309362, 1348489, 1376926, 1800960, 7534987, 8954799 and 10 more]; CPA2 [PMID 1309362, 1348489, 1376926, 1800960, 7534987, 8954799 and 10 more]; CPA6 [PMID 1309362, 1348489, 1376926, 1800960, 7534987, 8954799 and 10 more]; LAP3 [PMID 6126478, 10747860, 10891391, 10930503, 11133652, 11325958 and 4 more]; LPO [PMID 10753880, 18195088]; SLC12A1 [PMID 1348489, 1376926, 7534987, 7629105, 8640224, 8954799 and 17 more]; SLC12A4 [PMID 8663127, 10187864, 10347194, 10446133, 10600773, 12106695 and 8 more]; SLC12A5 [PMID 8663127, 10187864, 10347194, 10446133, 10600773, 12106695 and 8 more]; SLC12A6 [PMID 8663127, 10187864, 10347194, 10446133, 10600773, 12106695 and 8 more]; SLC12A7 [PMID 8663127, 10187864, 10347194, 10446133, 10600773, 12106695 and 8 more]; SLC13A1 [PMID 1348489, 1376926, 7534987, 8954799, 10391915, 10747860 and 14 more]; SLC13A2 [PMID 1348489, 1376926, 7534987, 8946005, 8954799, 8967342 and 16 more]; SLC13A3 [PMID 1348489, 1376926, 7534987, 8954799, 10099705, 10391915 and 14 more].
SLC6A14 catalyses a step that follows the step catalysed by SLC13A4 [PMID 1348489, 1376926, 7534987, 8954799, 10391915, 10535998 and 14 more]; SLC13A5 [PMID 1348489, 1376926, 7534987, 8946005, 8954799, 8967342 and 16 more]; SLC16A10 [PMID 1348489, 7534987, 8954799, 10747860, 10891391, 10930503 and 13 more]; SLC17A1 [PMID 1348489, 1376926, 7534987, 8815811, 8954799, 10391915 and 16 more]; SLC17A2 [PMID 1348489, 1376926, 7534987, 8815811, 8954799, 10391915 and 16 more]; SLC17A3 [PMID 1348489, 1376926, 7534987, 8815811, 8954799, 10391915 and 16 more]; SLC17A4 [PMID 1348489, 1376926, 7534987, 8815811, 8954799, 10391915 and 16 more]; SLC1A4 [PMID 1348489, 7534987, 8954799, 10747860, 10891391, 10930503 and 11 more]; SLC1A5 [PMID 1348489, 7534987, 8954799, 10747860, 10891391, 10930503 and 11 more]; SLC20A1 [PMID 1348489, 1376926, 7534987, 8815811, 8954799, 10391915 and 16 more]; SLC23A1 [PMID 1348489, 1376926, 7534987, 8954799, 10391915, 10471399 and 17 more]; SLC24A2 [PMID 1348489, 1376926, 7534987, 8954799, 9478004, 10391915 and 18 more]; SLC24A3 [PMID 1348489, 1376926, 7534987, 8954799, 9478004, 10391915 and 18 more]; SLC27A2 [PMID 1348489, 1376926, 7534987, 8954799, 10391915, 10479480 and 15 more]; SLC27A3 [PMID 1348489, 1376926, 7534987, 8954799, 9878842, 10391915 and 15 more]; SLC27A4 [PMID 1348489, 1376926, 7534987, 8954799, 9878842, 10391915 and 15 more]; SLC27A5 [PMID 1348489, 1376926, 7534987, 8954799, 10391915, 10479480 and 15 more]; SLC32A1 [PMID 10747860, 10891391, 10930503, 11325958, 11342143, 11414754 and 2 more]; SLC34A2 [PMID 1348489, 1376926, 7534987, 8815811, 8954799, 10391915 and 16 more]; SLC34A3 [PMID 1348489, 1376926, 7534987, 8815811, 8954799, 10391915 and 16 more]; SLC36A1 [PMID 1348489, 7534987, 8954799, 10747860, 10891391, 10930503 and 10 more]; SLC38A3 [PMID 1348489, 1376926, 7534987, 8954799, 10391915, 10747860 and 14 more]; SLC38A5 [PMID 1348489, 1376926, 7534987, 8954799, 10391915, 10747860 and 14 more]; SLC3A1 [PMID 1348489, 1376926, 7534987, 8954799, 10391915, 10747860 and 15 more]; SLC3A2 [PMID 200, 1348489, 1376926, 7534987, 8954799, 10391915 and 20 more].
SLC6A14 catalyses a step that follows the step catalysed by SLC43A1 [PMID 1348489, 1376926, 7534987, 8954799, 10391915, 10747860 and 15 more]; SLC43A2 [PMID 1348489, 1376926, 7534987, 8954799, 10391915, 10747860 and 16 more]; SLC4A1 [PMID 11302728, 12027221, 14722772, 18195088]; SLC4A10 [PMID 1348489, 1376926, 7534987, 8954799, 10362779, 10391915 and 19 more]; SLC4A2 [PMID 11302728, 12027221, 14722772, 18195088]; SLC4A7 [PMID 1348489, 1376926, 7534987, 8954799, 9235899, 9651366 and 28 more]; SLC4A8 [PMID 1348489, 1376926, 7534987, 8954799, 10362779, 10391915 and 19 more]; SLC4A9 [PMID 9235899, 9651366, 10347222, 10362779, 10446133, 10545938 and 11 more]; SLC5A1 [PMID 1348489, 1372904, 1376926, 2490366, 7534987, 7537337 and 26 more]; SLC5A10 [PMID 1348489, 1372904, 1376926, 1415574, 7534987, 7537337 and 21 more]; SLC5A11 [PMID 1348489, 1372904, 1376926, 7534987, 7537337, 7789985 and 19 more]; SLC5A12 [PMID 1348489, 1372904, 1376926, 1415574, 7534987, 7537337 and 21 more]; SLC5A2 [PMID 1348489, 1372904, 1376926, 1415574, 7534987, 7537337 and 21 more]; SLC5A3 [PMID 1348489, 1372904, 1376926, 1415574, 2490366, 7534987 and 32 more]; SLC5A5 [PMID 1348489, 1372904, 1376926, 2490366, 7534987, 7537337 and 26 more]; SLC5A7 [PMID 1348489, 1376926, 7534987, 8954799, 10391915, 10747860 and 15 more]; SLC5A9 [PMID 1348489, 1372904, 1376926, 1415574, 7534987, 7537337 and 22 more]; SLC6A1 [PMID 1348489, 1376926, 7534987, 8954799, 10391915, 10747860 and 12 more]; SLC6A11 [PMID 1348489, 1376926, 7534987, 8954799, 10391915, 10747860 and 12 more]; SLC6A12 [PMID 1348489, 1376926, 7534987, 8954799, 10391915, 10747860 and 12 more]; SLC6A13 [PMID 1348489, 1376926, 7534987, 8954799, 10391915, 10747860 and 12 more]; SLC6A2 [PMID 1348489, 1376926, 7534987, 8954799, 10391915, 10747860 and 12 more]; SLC6A3 [PMID 1348489, 1376926, 7534987, 8954799, 10391915, 10747860 and 12 more]; SLC6A4 [PMID 1348489, 1376926, 7534987, 8954799, 10391915, 10747860 and 12 more]; SLC6A5 [PMID 1348489, 1376926, 7534987, 8954799, 10391915, 10747860 and 12 more].
SLC6A14 catalyses a step that follows the step catalysed by SLC6A6 [PMID 1348489, 1376926, 7534987, 8954799, 10391915, 10747860 and 12 more]; SLC6A7 [PMID 1348489, 1376926, 7534987, 8954799, 10391915, 10747860 and 12 more]; SLC6A8 [PMID 1348489, 1376926, 7534987, 8954799, 10391915, 10747860 and 12 more]; SLC7A1 [PMID 10747860, 10930503, 12506130, 14770310, 17494634]; SLC7A10 [PMID 1348489, 7534987, 8954799, 10734121, 10747860, 10863037 and 12 more]; SLC7A5 [PMID 1348489, 1376926, 7534987, 8954799, 10391915, 10747860 and 15 more]; SLC7A6 [PMID 1348489, 1376926, 7534987, 8954799, 10391915, 10747860 and 14 more]; SLC7A7 [PMID 11133652, 11546643, 12719981, 14770310, 18195088]; SLC7A8 [PMID 200, 1348489, 1376926, 7534987, 8954799, 10391915 and 17 more]; SLC7A9 [PMID 1348489, 1376926, 7534987, 8954799, 10391915, 10747860 and 14 more]; SLC8A2 [PMID 1348489, 1376926, 2484986, 7534987, 8954799, 10391915 and 14 more]; SLC9A1 [PMID 1348489, 1376926, 2536298, 2581505, 7534987, 7631746 and 21 more]; SLC9A2 [PMID 1348489, 1376926, 2536298, 2581505, 7534987, 7631746 and 21 more]; SLC9A3 [PMID 1348489, 1376926, 2536298, 2581505, 7534987, 7631746 and 21 more]; SLC9A4 [PMID 1348489, 1376926, 2536298, 2581505, 7534987, 7631746 and 21 more]; TPSAB1 [PMID 1348489, 1376926, 1800960, 7534987, 8954799, 10391915 and 9 more]; TPSB2 [PMID 1348489, 1376926, 1800960, 7534987, 8954799, 10391915 and 9 more]; TPSD1 [PMID 1348489, 1376926, 1800960, 7534987, 8954799, 10391915 and 9 more].
SLC6A14 catalyses a step that precedes the step catalysed by ABCA1 [PMID 200, 1348489, 1376926, 7534987, 8954799, 10391915 and 15 more]; ACE2 [PMID 1348489, 7534987, 8954799, 10747860, 10891391, 10930503 and 13 more]; ACY1 [PMID 9518469, 10747860, 10891391, 10930503, 11325958, 18195088]; ACY3 [PMID 8252036, 10747860, 10837925, 10891391, 10930503, 11325958 and 3 more]; ALDH1A3 [PMID 6884990, 10747860, 10891391, 10930503, 11325958, 11342143 and 2 more]; ALDH3A1 [PMID 6884990, 10747860, 10891391, 10930503, 11325958, 11342143 and 2 more]; ALDH3B1 [PMID 6884990, 10747860, 10891391, 10930503, 11325958, 11342143 and 2 more]; ALDH3B2 [PMID 6884990, 10747860, 10891391, 10930503, 11325958, 11342143 and 2 more]; ARG1 [PMID 1008818, 11133652, 12719981, 18195088]; ASL [PMID 3463959, 11133652, 11747432, 12408190, 12719981, 18195088]; ASNS [PMID 2564390, 2886907, 10747860, 10891391, 10930503, 11325958 and 3 more]; ATG9B [PMID 11133652, 12719981, 18042542, 18195088]; ATP1A1 [PMID 1348489, 1376926, 2430951, 2477373, 2559024, 2838329 and 30 more]; ATP1A2 [PMID 1348489, 1376926, 2430951, 2477373, 2559024, 2838329 and 30 more]; ATP1A3 [PMID 1348489, 1376926, 2430951, 2477373, 2559024, 2838329 and 30 more]; ATP1A4 [PMID 1348489, 1376926, 2430951, 2477373, 2559024, 2838329 and 30 more]; ATP1B1 [PMID 1348489, 1376926, 2430951, 2477373, 2559024, 2838329 and 30 more]; ATP1B2 [PMID 1348489, 1376926, 2430951, 2477373, 2559024, 2838329 and 30 more]; ATP1B3 [PMID 1348489, 1376926, 2430951, 2477373, 2559024, 2838329 and 30 more]; ATP1B4 [PMID 1348489, 1376926, 7534987, 8833915, 8954799, 9159180 and 15 more]; BAAT [PMID 10747860, 10891391, 10930503, 11325958, 11342143, 11414754 and 1 more]; BCAT1 [PMID 1348489, 1376926, 6933702, 7534987, 8954799, 9165094 and 12 more]; BCKDHB [PMID 11133652, 12719981, 18195088]; CAD [PMID 6469715, 10347152, 10747860, 10891391, 10930503, 11325958 and 3 more]; CDO1 [PMID 11133652, 12719981, 14514920, 18195088].
SLC6A14 catalyses a step that precedes the step catalysed by CNDP1 [PMID 1348489, 4919261, 6993048, 7534987, 8954799, 10747860 and 12 more]; CNDP2 [PMID 964683, 1348489, 1376926, 4074331, 4919261, 6993048 and 16 more]; CTPS2 [PMID 10747860, 10891391, 10930503, 11325958, 11342143, 11414754 and 1 more]; DPEP1 [PMID 964683, 1348489, 1376926, 4074331, 7534987, 8954799 and 12 more]; ENPP1 [PMID 3741411, 6884990, 10747860, 10884298, 10891391, 10930503 and 6 more]; FAM227B [PMID 448355, 487087, 10747860, 10930503]; GALK1 [PMID 448355, 487087, 10747860, 10930503]; GATM [PMID 8547310, 10747860, 10891391, 10930503, 11133652, 11325958 and 4 more]; GCLC [PMID 11133652, 12719981, 18195088]; GCLM [PMID 11133652, 12719981, 18195088]; GFPT1 [PMID 1460020, 10198162, 10747860, 10891391, 10930503, 11325958 and 4 more]; GFPT2 [PMID 1460020, 10198162, 10747860, 10891391, 10930503, 11325958 and 4 more]; GGT1 [PMID 1348489, 7534987, 8954799, 10747860, 10891391, 10930503 and 9 more]; GMPS [PMID 10747860, 10891391, 10930503, 11325958, 11342143, 11414754 and 1 more]; GNMT [PMID 10747860, 10843803, 10891391, 10930503, 11325958, 11342143 and 2 more]; GOT1 [PMID 1348489, 7113743, 7534987, 8954799, 10747860, 10891391 and 12 more]; GPT [PMID 1348489, 7534987, 8954799, 10747860, 10891391, 10930503 and 9 more]; GPT2 [PMID 1348489, 7534987, 8954799, 10747860, 10891391, 10930503 and 9 more]; GSS [PMID 10747860, 10891391, 10930503, 11325958, 11342143, 11414754]; HAL [PMID 8530107, 10747860, 10930503]; HDC [PMID 10747860, 10930503, 14466899]; LAP3 [PMID 1348489, 1376926, 1908238, 1931152, 7534987, 8954799 and 10 more]; MAT1A [PMID 10747860, 10891391, 10930503, 11325958, 18195088]; MAT2A [PMID 10747860, 10891391, 10930503, 11325958, 18195088]; MAT2B [PMID 10747860, 10891391, 10930503, 11325958, 18195088].
SLC6A14 catalyses a step that precedes the step catalysed by NADSYN1 [PMID 10747860, 10891391, 10930503, 11325958, 11342143, 11414754 and 1 more]; NME1 [PMID 1296212, 3003500, 4762917, 4797019, 4822504, 5059882 and 8 more]; NME1-NME2 [PMID 1296212, 3003500, 4762917, 4797019, 4822504, 5059882 and 8 more]; NME2 [PMID 1296212, 3003500, 4762917, 4797019, 4822504, 5059882 and 8 more]; NME3 [PMID 1296212, 3003500, 4762917, 4797019, 4822504, 5059882 and 8 more]; NME4 [PMID 1296212, 3003500, 4762917, 4797019, 4822504, 5059882 and 8 more]; NME5 [PMID 1296212, 3003500, 4762917, 4797019, 4822504, 5059882 and 8 more]; NME6 [PMID 1296212, 3003500, 4762917, 4797019, 4822504, 5059882 and 8 more]; NME7 [PMID 1296212, 3003500, 4762917, 4797019, 4822504, 5059882 and 8 more]; NOS3 [PMID 7545544, 7558036, 11133652, 12719981, 18042542, 18195088]; NUDT12 [PMID 3741411, 6884990, 10747860, 10884298, 10891391, 10930503 and 6 more]; OGDH [PMID 1348489, 3298976, 4074362, 7534987, 8954799, 10747860 and 12 more]; OGDHL [PMID 1348489, 3298976, 4074362, 7534987, 8954799, 10747860 and 12 more]; PAH [PMID 1348489, 7534987, 8954799, 9450897, 10727395, 10747860 and 10 more]; PEPD [PMID 2317925, 10747860, 10891391, 10930503, 11325958, 11342143 and 4 more]; PKLR [PMID 1296212, 3003500, 4762917, 4797019, 4822504, 5059882 and 8 more]; PKM [PMID 1296212, 3003500, 4762917, 4797019, 4822504, 5059882 and 8 more]; PLD2 [PMID 10747860, 10891391, 10930503, 11182251, 11325958, 11342143 and 2 more]; PLPBP [PMID 1348489, 7534987, 8954799, 10747860, 10891391, 10930503 and 8 more]; PPAT [PMID 8106516, 8380692, 9108165, 10747860, 10891391, 10930503 and 4 more]; PPCS [PMID 11133652, 12719981, 18195088]; PRDX6 [PMID 10753880, 18195088]; PTDSS1 [PMID 10747860, 10891391, 10930503, 11325958, 11342143, 11414754 and 1 more]; PTDSS2 [PMID 10747860, 10891391, 10930503, 11325958, 11342143, 11414754 and 1 more]; RPL36A [PMID 11133652, 11923312, 12719981, 12906824, 15893380, 18195088].
SLC6A14 catalyses a step that precedes the step catalysed by SDS [PMID 2674117, 10747860, 10891391, 10930503, 11325958, 11342143 and 3 more]; SHMT1 [PMID 8505317, 8611185, 9038835, 10747860, 10891391, 10930503 and 4 more]; SLC12A1 [PMID 1348489, 1376926, 7534987, 7629105, 8640224, 8954799 and 17 more]; SLC12A4 [PMID 8663127, 10187864, 10347194, 10446133, 10600773, 12106695 and 6 more]; SLC12A5 [PMID 8663127, 10187864, 10347194, 10446133, 10600773, 12106695 and 6 more]; SLC12A6 [PMID 8663127, 10187864, 10347194, 10446133, 10600773, 12106695 and 7 more]; SLC12A7 [PMID 8663127, 10187864, 10347194, 10446133, 10600773, 12106695 and 6 more]; SLC13A1 [PMID 1348489, 1376926, 7534987, 8954799, 10391915, 10747860 and 14 more]; SLC13A2 [PMID 1348489, 1376926, 7534987, 8946005, 8954799, 8967342 and 16 more]; SLC13A3 [PMID 1348489, 1376926, 7534987, 8954799, 10099705, 10391915 and 14 more]; SLC13A4 [PMID 1348489, 1376926, 7534987, 8954799, 10391915, 10535998 and 14 more]; SLC13A5 [PMID 1348489, 1376926, 7534987, 8946005, 8954799, 8967342 and 16 more]; SLC16A10 [PMID 1348489, 7534987, 8954799, 10747860, 10891391, 10930503 and 13 more]; SLC17A1 [PMID 1348489, 1376926, 7534987, 8815811, 8954799, 10391915 and 16 more]; SLC17A2 [PMID 1348489, 1376926, 7534987, 8815811, 8954799, 10391915 and 16 more]; SLC17A3 [PMID 1348489, 1376926, 7534987, 8815811, 8954799, 10391915 and 19 more]; SLC17A4 [PMID 1348489, 1376926, 7534987, 8815811, 8954799, 10391915 and 16 more]; SLC1A4 [PMID 1348489, 7534987, 8954799, 10747860, 10891391, 10930503 and 11 more]; SLC1A5 [PMID 1348489, 7534987, 8954799, 10747860, 10891391, 10930503 and 11 more]; SLC20A1 [PMID 1348489, 1376926, 7534987, 8815811, 8954799, 10391915 and 16 more]; SLC23A1 [PMID 1348489, 1376926, 7534987, 8954799, 10391915, 10471399 and 17 more]; SLC24A2 [PMID 1348489, 1376926, 7534987, 8954799, 9478004, 10391915 and 18 more]; SLC24A3 [PMID 1348489, 1376926, 7534987, 8954799, 9478004, 10391915 and 18 more]; SLC25A15 [PMID 11133652, 12719981, 14598172, 18195088]; SLC25A2 [PMID 11133652, 12719981, 14598172, 18195088].
SLC6A14 catalyses a step that precedes the step catalysed by SLC27A2 [PMID 1348489, 1376926, 7534987, 8954799, 10391915, 10479480 and 15 more]; SLC27A3 [PMID 1348489, 1376926, 7534987, 8954799, 9878842, 10391915 and 15 more]; SLC27A4 [PMID 1348489, 1376926, 7534987, 8954799, 9878842, 10391915 and 15 more]; SLC27A5 [PMID 1348489, 1376926, 7534987, 8954799, 10391915, 10479480 and 15 more]; SLC32A1 [PMID 10747860, 10891391, 10930503, 11325958, 11342143, 11414754 and 2 more]; SLC34A2 [PMID 1348489, 1376926, 7534987, 8815811, 8954799, 10391915 and 16 more]; SLC34A3 [PMID 1348489, 1376926, 7534987, 8815811, 8954799, 10391915 and 16 more]; SLC36A1 [PMID 1348489, 7534987, 8954799, 10747860, 10891391, 10930503 and 10 more]; SLC38A3 [PMID 1348489, 1376926, 7534987, 8954799, 10391915, 10747860 and 14 more]; SLC38A5 [PMID 1348489, 1376926, 7534987, 8954799, 10391915, 10747860 and 14 more]; SLC3A1 [PMID 1348489, 1376926, 7534987, 8954799, 10391915, 10747860 and 15 more]; SLC3A2 [PMID 200, 1348489, 1376926, 7534987, 8954799, 10391915 and 20 more]; SLC43A1 [PMID 1348489, 1376926, 7534987, 8954799, 10391915, 10747860 and 15 more]; SLC43A2 [PMID 1348489, 1376926, 7534987, 8954799, 10391915, 10747860 and 16 more]; SLC4A1 [PMID 11302728, 12027221, 14722772, 18195088]; SLC4A10 [PMID 1348489, 1376926, 7534987, 8954799, 10362779, 10391915 and 17 more]; SLC4A2 [PMID 11302728, 12027221, 14722772, 18195088]; SLC4A7 [PMID 1348489, 1376926, 7534987, 8954799, 9235899, 9651366 and 26 more]; SLC4A8 [PMID 1348489, 1376926, 7534987, 8954799, 10362779, 10391915 and 17 more]; SLC4A9 [PMID 9235899, 9651366, 10347222, 10362779, 10446133, 10545938 and 9 more]; SLC5A1 [PMID 1348489, 1372904, 1376926, 2490366, 7534987, 7537337 and 26 more]; SLC5A10 [PMID 1348489, 1372904, 1376926, 1415574, 7534987, 7537337 and 21 more]; SLC5A11 [PMID 1348489, 1372904, 1376926, 7534987, 7537337, 7789985 and 19 more]; SLC5A12 [PMID 1348489, 1372904, 1376926, 1415574, 7534987, 7537337 and 21 more]; SLC5A2 [PMID 1348489, 1372904, 1376926, 1415574, 7534987, 7537337 and 21 more].
SLC6A14 catalyses a step that precedes the step catalysed by SLC5A3 [PMID 1348489, 1372904, 1376926, 1415574, 2490366, 7534987 and 32 more]; SLC5A5 [PMID 1348489, 1372904, 1376926, 2490366, 7534987, 7537337 and 26 more]; SLC5A7 [PMID 1348489, 1376926, 7534987, 8954799, 10391915, 10747860 and 15 more]; SLC5A9 [PMID 1348489, 1372904, 1376926, 1415574, 7534987, 7537337 and 22 more]; SLC6A1 [PMID 1348489, 1376926, 7534987, 8954799, 10391915, 10747860 and 12 more]; SLC6A11 [PMID 1348489, 1376926, 7534987, 8954799, 10391915, 10747860 and 12 more]; SLC6A12 [PMID 1348489, 1376926, 7534987, 8954799, 10391915, 10747860 and 12 more]; SLC6A13 [PMID 1348489, 1376926, 7534987, 8954799, 10391915, 10747860 and 12 more]; SLC6A2 [PMID 1348489, 1376926, 7534987, 8954799, 10391915, 10747860 and 12 more]; SLC6A3 [PMID 1348489, 1376926, 7534987, 8954799, 10391915, 10747860 and 12 more]; SLC6A4 [PMID 1348489, 1376926, 7534987, 8954799, 10391915, 10747860 and 12 more]; SLC6A5 [PMID 1348489, 1376926, 7534987, 8954799, 10391915, 10747860 and 12 more]; SLC6A6 [PMID 1348489, 1376926, 7534987, 8010975, 8954799, 10391915 and 13 more]; SLC6A7 [PMID 1348489, 1376926, 7534987, 8954799, 10391915, 10747860 and 12 more]; SLC6A8 [PMID 1348489, 1376926, 7534987, 8954799, 10391915, 10747860 and 12 more]; SLC7A1 [PMID 10747860, 10930503, 12506130, 14770310, 17494634]; SLC7A10 [PMID 1348489, 7534987, 8954799, 10734121, 10747860, 10863037 and 12 more]; SLC7A5 [PMID 1348489, 1376926, 7534987, 8954799, 10391915, 10747860 and 15 more]; SLC7A6 [PMID 1348489, 1376926, 7534987, 8954799, 10391915, 10747860 and 14 more]; SLC7A7 [PMID 11133652, 11546643, 12719981, 14770310, 18195088]; SLC7A8 [PMID 200, 1348489, 1376926, 7534987, 8954799, 10391915 and 17 more]; SLC7A9 [PMID 1348489, 1376926, 7534987, 8954799, 10391915, 10747860 and 14 more]; SLC8A2 [PMID 1348489, 1376926, 2484986, 7534987, 8954799, 10391915 and 14 more]; SLC9A1 [PMID 1348489, 1376926, 2536298, 2581505, 7534987, 7631746 and 21 more]; SLC9A2 [PMID 1348489, 1376926, 2536298, 2581505, 7534987, 7631746 and 21 more].
SLC6A14 catalyses a step that precedes the step catalysed by SLC9A3 [PMID 1348489, 1376926, 2536298, 2581505, 7534987, 7631746 and 21 more]; SLC9A4 [PMID 1348489, 1376926, 2536298, 2581505, 7534987, 7631746 and 21 more]; SLC9A7 [PMID 1348489, 1376926, 7534987, 8954799, 10391915, 10446133 and 17 more]; SLC9A8 [PMID 1348489, 1376926, 7534987, 8954799, 10391915, 10446133 and 16 more]; SPTLC1 [PMID 10747860, 10891391, 10930503, 11325958, 11342143, 11414754 and 1 more]; SPTLC2 [PMID 10747860, 10891391, 10930503, 11325958, 11342143, 11414754 and 1 more]; SUOX [PMID 7515853, 11125020, 11133652, 12719981, 18195088]; TDO2 [PMID 8666386, 11133652, 12719981, 18195088]; TMEM91 [PMID 11133652, 12719981, 18195088]; TPH1 [PMID 10727395, 11133652, 12379098, 12719981, 18195088]; TPH2 [PMID 10727395, 11133652, 12379098, 12719981, 18195088]; TPP1 [PMID 3293467, 4778946, 6746633, 7171621, 10747860, 10891391 and 4 more]; TYR [PMID 5294951, 11133652, 12719981, 18195088].
SLC6A14 controls transport of the chemical L-alanine [PMID 1348489, 7534987, 8954799, 10747860, 10891391, 10930503 and 8 more]; L-argininium(1+) [PMID 10446133, 11133652, 12719981, 18195088, 18599538]; L-asparagine [PMID 10747860, 10891391, 10930503, 11325958, 11342143, 11414754 and 1 more]; L-cysteine [PMID 11133652, 12719981, 18195088]; L-glutamine [PMID 10747860, 10891391, 10930503, 11325958, 11342143, 11414754 and 1 more]; L-histidine [PMID 10747860, 10930503]; L-isoleucine [PMID 11133652, 12719981, 18195088]; L-leucine [PMID 1348489, 1376926, 7534987, 8954799, 10391915, 10891391 and 8 more]; L-lysinium(1+) [PMID 10446133, 11133652, 12719981, 18195088, 18599538]; L-methionine [PMID 10747860, 10891391, 10930503, 11325958, 18195088]; L-phenylalanine [PMID 1348489, 7534987, 8954799, 10747860, 10891391, 10930503 and 8 more]; L-serine [PMID 10747860, 10891391, 10930503, 11325958, 11342143, 11414754 and 1 more]; L-threonine [PMID 10747860, 10891391, 10930503, 11325958, 18195088]; L-tryptophan [PMID 11133652, 12719981, 18195088]; L-tyrosine [PMID 11133652, 12719981, 18195088]; L-valine [PMID 11133652, 12719981, 18195088]; Sodium [PMID 1348489, 1376926, 7534987, 8954799, 10391915, 10747860 and 12 more]; chloride [PMID 10446133, 18195088, 18599538]; glycine [PMID 10747860, 10891391, 10930503, 11325958, 11342143, 11414754].